OptFlux repository model iTT548: Butanoate metabolism
Organism: an organism that the file does not name
12 reactions and 13 genes.

1. acetyl-CoA C-acetyltransferase, EC 2.3.1.9
   2 Acetyl-CoA -> Coenzyme A (CoA) + Acetoacetyl-CoA  (cytoplasm)
   Genes: TTC0191 or TTC0330

2. (R)-3-Hydroxybutanoyl-CoA:NADP+ oxidoreductase, EC 1.1.1.157
   Hydron + Reduced nicotinamide adenine dinucleotide phosphate (NADPH) + Acetoacetyl-CoA <-> Nicotinamide adenine dinucleotide phosphate (NADP) + (R)-3-Hydroxybutanoyl-CoA  (cytoplasm)
   Genes: TTC0898

3. Acyltransferase, EC 2.3.1.-
   2 (R)-3-Hydroxybutanoyl-CoA -> 2 Coenzyme A (CoA) + Polyhydroxybutyrate  (cytoplasm)

4. fatty acid synthesis; lumped
   4 Hydron + 2 Acetyl-CoA + 4 Reduced nicotinamide adenine dinucleotide phosphate (NADPH) + (R)-3-Hydroxybutanoyl-CoA <-> 2 Water + 2 Coenzyme A (CoA) + 4 Nicotinamide adenine dinucleotide phosphate (NADP) + (S)-3-Hydroxyoctanoyl-CoA  (cytoplasm)
   Genes: (TTC0049 or TTC0045) and (TTC0045 or (TTC0049 or TTC0343)) and (TTC0047 or TTC0394) and TTC1463 and TTC0048 and TTC1678

5. fatty acid synthesis; lumped
   2 Hydron + Acetyl-CoA + 2 Reduced nicotinamide adenine dinucleotide phosphate (NADPH) + (S)-3-Hydroxyoctanoyl-CoA <-> Water + Coenzyme A (CoA) + 2 Nicotinamide adenine dinucleotide phosphate (NADP) + (S)-3-Hydroxydecanoyl-CoA  (cytoplasm)
   Genes: (TTC0049 or TTC0045) and (TTC0045 or (TTC0049 or TTC0343)) and (TTC0047 or TTC0394) and TTC1463 and TTC0048 and TTC1678

6. fatty acid synthesis; lumped
   2 Hydron + Acetyl-CoA + 2 Reduced nicotinamide adenine dinucleotide phosphate (NADPH) + (S)-3-Hydroxydecanoyl-CoA <-> Water + Coenzyme A (CoA) + 2 Nicotinamide adenine dinucleotide phosphate (NADP) + (S)-3-Hydroxydodecanoyl-CoA  (cytoplasm)
   Genes: (TTC0049 or TTC0045) and (TTC0045 or (TTC0049 or TTC0343)) and (TTC0047 or TTC0394) and TTC1463 and TTC0048 and TTC1678

7. Acyltransferase
   2 (S)-3-Hydroxydodecanoyl-CoA -> 2 Coenzyme A (CoA) + Polyhydodroxydecanoate  (cytoplasm)

8. Acyltransferase
   2 (S)-3-Hydroxydecanoyl-CoA -> 2 Coenzyme A (CoA) + Polyhydroxydecanoate  (cytoplasm)

9. Acyltransferase
   2 (S)-3-Hydroxyoctanoyl-CoA -> 2 Coenzyme A (CoA) + Polyhydroxyoctanoate  (cytoplasm)

10. beta-ketothiolase
   Acetyl-CoA + Propanoyl-CoA -> Coenzyme A (CoA) + beta-ketovaleryl-CoA  (cytoplasm)
   Genes: TTC0191 or TTC0330 or TTC0525 or TTC0623

11. (R)-3-Hydroxybutanoyl-CoA:NADP+ oxidoreductase
   3 Hydron + Reduced nicotinamide adenine dinucleotide phosphate (NADPH) + beta-ketovaleryl-CoA <-> Nicotinamide adenine dinucleotide phosphate (NADP) + (R)-3-hydroxyvaleryl-CoA  (cytoplasm)
   Genes: TTC0898

12. Acyltransferase
   2 (R)-3-hydroxyvaleryl-CoA -> Coenzyme A (CoA) + Polyhydroxyvalerate  (cytoplasm)